Pathway: melanin biosynthesis
Organism: Streptomyces coelicolor (strain ATCC BAA-471 / A3(2) / M145)

Class: Pigment biosynthesis

Member: 1,3,6,8-tetrahydroxynaphthalene synthase, gene SCO1206, UniProt Q9FCA7, EC 2.3.1.233
  5 malonyl-CoA + 5 H(+) = naphthalene-1,3,6,8-tetrol + 5 CO2 + 5 CoA + H2O [RHEA:41524] PMID:12905073, PMID:15265863
  Function: Involved in the biosynthesis of melanin but also various secondary metabolites containing a naphthoquinone ring. Catalyzes the iterative condensation of five CoA-linked malonyl units to form a pentaketide intermediate. THNS subsequently catalyzes the dual intramolecular Claisen and aldol condensations of this linear intermediate to produce the fused ring of 1,3,6,8-tetrahydroxynaphthalene (THN).
  Evidence for the pathway: by similarity
